RNF130 protein (gene RNF130, UniProt A5PJQ3, BMDBP02410)

Organism: Bos taurus
Type: enzyme
General function: Involved in protein binding

Associated metabolites
Zinc